1,4-dihydroxy-2-naphthoate biosynthesis in Roseiflexus sp. (strain RS-1)

Class: Quinol/quinone metabolism

Sub-pathway: 1,4-dihydroxy-2-naphthoate from chorismate
Step 2 of 7: 2-succinyl-5-enolpyruvyl-6-hydroxy-3-cyclohexene-1-carboxylate synthase, gene menD (RoseRS_0025), UniProt A5UPB5, EC 2.2.1.9
  isochorismate + 2-oxoglutarate + H(+) = 5-enolpyruvoyl-6-hydroxy-2-succinyl-cyclohex-3-ene-1-carboxylate + CO2 [RHEA:25593]
  Cofactors: Mg(2+), Mn(2+), thiamine diphosphate
  Function: Catalyzes the thiamine diphosphate-dependent decarboxylation of 2-oxoglutarate and the subsequent addition of the resulting succinic semialdehyde-thiamine pyrophosphate anion to isochorismate to yield 2-succinyl-5-enolpyruvyl-6-hydroxy-3-cyclohexene-1-carboxylate (SEPHCHC).
  Evidence for the pathway: by sequence model
